Vitexin 2''-rhamnoside (cpd09259) in ModelSEED biochemistry

formula C27H29O14, charge -1, mass 577.0; SMILES C[C@@H]1O[C@H](O[C@@H]2[C@@H](O)[C@H](O)[C@@H](CO)O[C@H]2c2c([O-])cc(O)c3c(=O)cc(-c4ccc(O)cc4)oc23)[C@H](O)[C@H](O)[C@H]1O; InChIKey LYGPBZVKGHHTIE-JZUNINQASA-M

Synonyms: (1S)-1,5-anhydro-2-O-(6-deoxy--L-mannopyranosyl)-1-[5,7-dihydroxy-2-(4-hydroxyphenyl)-4-oxo-4H-chromen-8-yl]-D-glucitol; (1S)-1,5-anhydro-2-O-(6-deoxy-beta-L-mannopyranosyl)-1-[5-hydroxy-2-(4-hydroxyphenyl)-7-oxido-4-oxo-4H-chromen-8-yl]-D-glucitol; 2''-O-Rhamnosylvitexin; Apigenin-8-C-glucoside-2'-rhamnoside; Vitexin 2''-O-beta-L-rhamnoside; vitexin 2''-O-beta-L-rhamnoside

KEGG C12628; MetaCyc VITEXIN-2-O-B-L-RHAMNOSIDE; ChEBI 78636

Formed in:
- Vitexin => Vitexin 2''-rhamnoside (rxn04638)
- S-Adenosyl-homocysteine => S-Adenosyl-L-methionine + Vitexin 2''-rhamnoside (rxn45566, EC 2.1.1.153)
- Vitexin + UDP-L-rhamnose <=> UDP + H+ + Vitexin 2''-rhamnoside (rxn45837)
Consumed in:
- S-Adenosyl-L-methionine + Vitexin 2''-rhamnoside <=> S-Adenosyl-homocysteine + Isoswertisin 2''-rhamnoside (rxn04639, EC 2.1.1.153)